Automatic matches of the figure's words to Homo sapiens gene names (unchecked): EGFR, KRAS, PTEN, BRAF, MTOR

Caption: Representation of epidermal growth factor receptor pathway in response to therapy with anti-epidermal growth factor receptor inhibitors in wild-type and mutant patients. A: The binding of monoclonal antibodies (mAb) to EGFR normally causes the blockage (indicated with a red cross) of downstream RAS/RAF/MAPK and PI3K/AKT/mTOR signalling pathways and so the blockage of gene expression and cell cycle progression; B: Mutations in any gene of this pathway (indicated with a red star) cause a constitutive activation of the pathway leading to gene expression, upregulated proliferation, impaired differentiation and no response to monoclonal inhibitors. EGFR: Epidermal growth factor receptor; KRAS: v-Ki-ras2 Kirsten rat sarcoma viral oncogene homolog gene; BRAF: V-raf murine sarcoma viral oncogenes homolog B1; MEK: MAPK/ERK kinase; ERK: Extracellular signal-regulated kinases; PTEN: Phosphatase and tensin homolog; PI3K: Phosphatidylinositide-3-kinases; AKT: Protein Kinase B (PKB); mTOR: Mammalian target of rapamycin.
Paper: Genetic and epigenetic biomarkers for diagnosis, prognosis and treatment of colorectal cancer. Fabio Coppedè, et al. World J Gastroenterol. 2014 Jan 28;20(4):943-956. PMC3921546, F1
Pathway figure: Representation of epidermal growth factor receptor pathway in response to therapy with anti-epidermal growth factor receptor inhibitors in wild-type and mutant patients
